Automatic matches of the figure's words to Homo sapiens gene names (unchecked): ATP11B, SV2A, SYP, DLG4, MAPK14, ARC
Automatic matches of the figure's words to Mus musculus gene names (unchecked): Atp11b, Sv2a, Syp, Dlg4, Mapk14, Arc

Caption: Schematic diagram showing that ATP11B regulates the synaptic-associated proteins (SV2A, SYP, and DLG4), increases glutamate release, enhances the expression of glutamate receptors, and raises the intracellular Ca2+ concentration in the mouse hippocampus, thus regulating synaptic plasticity through the MAPK14 signaling pathway.
Paper: ATP11B deficiency leads to impairment of hippocampal synaptic plasticity. Jiao Wang, et al. J Mol Cell Biol. 2019 Aug;11(8):688-702. PMC7261485, F9
Pathway figure: ATP11B deficiency leads to impairment of hippocampal synaptic plasticity
